Organism: Homo sapiens

Receptors in cell-cell communication lists:
- TACR3 (Neuromedin-K receptor): listed by Baccin 2019 (via LIANA), CellChatDB (via LIANA), CellChatDB v2, CellPhoneDB v5, CellTalkDB, Cellinker (via LIANA), ConnectomeDB2025, EMBRACE (via LIANA), Guide to Pharmacology (via LIANA), LIANA consensus, LRdb, NeuronChatDB, NicheNet v1, NicheNet v2, OmniPath ligrecextra, Pavlicev 2017, Ramilowski 2015, connectomeDB2020, iTALK; TAC signalling; secreted signaling; KEGG: hsa04080; Signaling by Tachykinins; ligand-receptor; Neuropeptide; secreted ligand; literature supported; stimulation; PMID 11226387, 7557266, 8990205, 1312036, 2176308, 9190866, 10189055, 10866201
- TACR1 (Substance-P receptor): listed by Baccin 2019 (via LIANA), CellPhoneDB v5, CellTalkDB, Cellinker (via LIANA), ConnectomeDB2025, EMBRACE (via LIANA), Guide to Pharmacology (via LIANA), LIANA consensus, LRdb, NicheNet v1, NicheNet v2, OmniPath ligrecextra, Pavlicev 2017, Ramilowski 2015, connectomeDB2020, iTALK; Signaling by Tachykinins; ligand-receptor; secreted ligand; literature supported; stimulation; PMID 8925404, 9190866, 12727971
- TACR2 (Substance-K receptor): listed by Baccin 2019 (via LIANA), CellPhoneDB v5, CellTalkDB, Cellinker (via LIANA), ConnectomeDB2025, Guide to Pharmacology (via LIANA), LIANA consensus, LRdb, NicheNet v1, NicheNet v2, OmniPath ligrecextra, Pavlicev 2017, Ramilowski 2015, connectomeDB2020, iTALK; Signaling by Tachykinins; ligand-receptor; secreted ligand; literature supported; stimulation; PMID 8925404, 10189055, 9190866, 7682062, 7961636
- AGTR1 (Type-1 angiotensin II receptor): listed by NicheNet v1; predicted
- AVPR1A (Vasopressin V1a receptor): listed by NicheNet v1; predicted
- AVPR1B (Vasopressin V1b receptor): listed by NicheNet v1; predicted
- BDKRB1 (B1 bradykinin receptor): listed by NicheNet v1; predicted
- BDKRB2 (B2 bradykinin receptor): listed by NicheNet v1; predicted
- CCKAR (Cholecystokinin receptor type A): listed by NicheNet v1; predicted
- CCKBR (Gastrin/cholecystokinin type B receptor): listed by NicheNet v1; predicted
- EDNRA (Endothelin-1 receptor): listed by NicheNet v1; predicted
- EDNRB (Endothelin receptor type B): listed by NicheNet v1; predicted
- F2R (Proteinase-activated receptor 1): listed by NicheNet v1; predicted
- F2RL1 (Proteinase-activated receptor 2): listed by NicheNet v1; predicted
- F2RL2 (Proteinase-activated receptor 3): listed by NicheNet v1; predicted
- F2RL3 (Proteinase-activated receptor 4): listed by NicheNet v1; predicted
- FPR2 (N-formyl peptide receptor 2): listed by NicheNet v1; predicted
- GCGR (Glucagon receptor): listed by NicheNet v1; predicted
- GHSR (Growth hormone secretagogue receptor type 1): listed by NicheNet v1; predicted
- GNRHR (Gonadotropin-releasing hormone receptor): listed by NicheNet v1; predicted
- GRPR (Gastrin-releasing peptide receptor): listed by NicheNet v1; predicted
- HCRTR1 (Orexin/Hypocretin receptor type 1): listed by NicheNet v1; predicted
- HCRTR2 (Orexin receptor type 2): listed by NicheNet v1; predicted
- HRH1 (Histamine H1 receptor): listed by NicheNet v1; predicted
- HTR2A (5-hydroxytryptamine receptor 2A): listed by NicheNet v1; predicted
- HTR2B (5-hydroxytryptamine receptor 2B): listed by NicheNet v1; predicted
- HTR2C (5-hydroxytryptamine receptor 2C): listed by NicheNet v1; predicted
- KISS1R (KiSS-1 receptor): listed by NicheNet v1; predicted
- LPAR1 (Lysophosphatidic acid receptor 1): listed by NicheNet v1; predicted
- LPAR2 (Lysophosphatidic acid receptor 2): listed by NicheNet v1; predicted
- LPAR4 (Lysophosphatidic acid receptor 4): listed by NicheNet v1; predicted
- MCHR1 (Melanin-concentrating hormone receptor 1): listed by NicheNet v1; predicted
- NMBR (Neuromedin-B receptor): listed by NicheNet v1; predicted
- NMUR1 (Neuromedin-U receptor 1): listed by NicheNet v1; predicted
- NMUR2 (Neuromedin-U receptor 2): listed by NicheNet v1; predicted
- NPFFR1 (Neuropeptide FF receptor 1): listed by NicheNet v1; predicted
- NPFFR2 (Neuropeptide FF receptor 2): listed by NicheNet v1; predicted
- NPSR1 (Neuropeptide S receptor): listed by NicheNet v1; predicted
- NTSR1 (Neurotensin receptor type 1): listed by NicheNet v1; predicted
- NTSR2 (Neurotensin receptor type 2): listed by NicheNet v1; predicted
- OXTR (Oxytocin receptor): listed by NicheNet v1; predicted
- PROKR1 (Prokineticin receptor 1): listed by NicheNet v1; predicted
- PROKR2 (Prokineticin receptor 2): listed by NicheNet v1; predicted
- QRFPR (Pyroglutamylated RF-amide peptide receptor): listed by NicheNet v1; predicted
- TRHR (Thyrotropin-releasing hormone receptor): listed by NicheNet v1; predicted
- UTS2R (Urotensin-2 receptor): listed by NicheNet v1; predicted
- XCR1 (Chemokine XC receptor 1): listed by NicheNet v1; predicted

Ligand: TAC3
Protein name: Tachykinin-3